Pathway figure: Plant–Environment Interactions: Accumulation of Hypericin in Dark Glands of Hypericum perforatum
Paper: Plant–Environment Interactions: Accumulation of Hypericin in Dark Glands of Hypericum perforatum. S. M. A. ZOBAYED, et al. Ann Bot. 2006 Oct;98(4):793-804. PMC2806163, F15

Caption: Pathway for the synthesis of Hy-G from emodin in the cells of dark glands. Drawn from the data presented by , , and the current study.
